Tetrahydrofolate interconversion in Hydrogenovibrio crunogenus (strain DSM 25203 / XCL-2) (Thiomicrospira crunogena)

Class: One-carbon metabolism

Member: Bifunctional protein FolD 1, gene folD1 (Tcr_0723), UniProt Q31HQ4, EC 1.5.1.5, 3.5.4.9
  (6R)-5,10-methylene-5,6,7,8-tetrahydrofolate + NADP(+) = (6R)-5,10-methenyltetrahydrofolate + NADPH [RHEA:22812]
  (6R)-5,10-methenyltetrahydrofolate + H2O = (6R)-10-formyltetrahydrofolate + H(+) [RHEA:23700]
  Function: Catalyzes the oxidation of 5,10-methylenetetrahydrofolate to 5,10-methenyltetrahydrofolate and then the hydrolysis of 5,10-methenyltetrahydrofolate to 10-formyltetrahydrofolate.
  Evidence for the pathway: by sequence model
Member: Bifunctional protein FolD 2, gene folD2 (Tcr_1343), UniProt Q31FY5, EC 1.5.1.5, 3.5.4.9
  (6R)-5,10-methylene-5,6,7,8-tetrahydrofolate + NADP(+) = (6R)-5,10-methenyltetrahydrofolate + NADPH [RHEA:22812]
  (6R)-5,10-methenyltetrahydrofolate + H2O = (6R)-10-formyltetrahydrofolate + H(+) [RHEA:23700]
  Evidence for the pathway: by sequence model
Member: Serine hydroxymethyltransferase, gene glyA (Tcr_1402), UniProt Q31FS6, EC 2.1.2.1
  (6R)-5,10-methylene-5,6,7,8-tetrahydrofolate + glycine + H2O = (6S)-5,6,7,8-tetrahydrofolate + L-serine [RHEA:15481]
  Cofactors: pyridoxal 5'-phosphate
  Location: Cytoplasm
  Evidence for the pathway: by sequence model
